Organism: Mus musculus
Source: CORUM 5.0

Subunits:
Csf2rb
Epor
Nos3

Complex: Csf2rb-Epor-Nos3 complex